Participants:
- 1,2-ditetradecanoyl-sn-glycerol: CHEBI:80651; formula C31H60O5, charge 0; SMILES CCCCCCCCCCCCCC(=O)OC[C@H](CO)OC(=O)CCCCCCCCCCCCC
- ATP [ATP(4−)]: CHEBI:30616; formula C10H12N5O13P3, charge -4; SMILES Nc1ncnc2c1ncn2[C@@H]1O[C@H](COP(=O)([O-])OP(=O)([O-])OP(=O)([O-])[O-])[C@@H](O)[C@H]1O
- 1,2-ditetradecanoyl-sn-glycero-3-phosphate [1,2-ditetradecanoyl-sn-glycerol-3-phosphate(2−)]: CHEBI:83550; formula C31H59O8P, charge -2; SMILES CCCCCCCCCCCCCC(=O)OC[C@H](COP(=O)([O-])[O-])OC(=O)CCCCCCCCCCCCC
- ADP [ADP(3−)]: CHEBI:456216; formula C10H12N5O10P2, charge -3; SMILES Nc1ncnc2c1ncn2[C@@H]1O[C@H](COP(=O)([O-])OP(=O)([O-])[O-])[C@@H](O)[C@H]1O
- H(+) [hydron]: CHEBI:15378; formula H, charge 1; SMILES [H+]
Reaction SMILES (left to right): CCCCCCCCCCCCCC(=O)OC[C@H](CO)OC(=O)CCCCCCCCCCCCC.NC1=NC=NC2=C1N=CN2[C@@H]1O[C@H](COP(=O)([O-])OP(=O)([O-])OP(=O)([O-])[O-])[C@@H](O)[C@H]1O>>CCCCCCCCCCCCCC(=O)OC[C@H](COP(=O)([O-])[O-])OC(=O)CCCCCCCCCCCCC.NC1=NC=NC2=C1N=CN2[C@@H]1O[C@H](COP(=O)([O-])OP(=O)([O-])[O-])[C@@H](O)[C@H]1O.[H+]
Status: approved, chemically balanced.

Enzymes curated in Swiss-Prot (3 proteins, 3 organisms):
- Homo sapiens (Human): DGKZ, Diacylglycerol kinase zeta (Q13574; physiological direction left-to-right; experimental; PMID:8626588, PMID:9159104)
- Mus musculus (Mouse): Dgkz, Diacylglycerol kinase zeta (Q80UP3; physiological direction left-to-right; by similarity)
- Rattus norvegicus (Rat): Dgkz, Diacylglycerol kinase zeta (O08560; physiological direction left-to-right; by similarity)

Literature: PMID:9159104

These participants make up RHEA:43444: 1,2-ditetradecanoyl-sn-glycerol + ATP = 1,2-ditetradecanoyl-sn-glycero-3-phosphate + ADP + H(+)
